Organism: Pseudomonas aeruginosa PAO1
Location: Outer Membrane
General function: transport, cellular response to oxygen levels, response to nitrate
Specific function: porin activity

Gene Ontology
Component: integral component of membrane
Function: porin activity
Process: transport; cellular response to oxygen levels; response to nitrate

Protein: probable porin (PA3038); also called opdQ